Glutethimide (JAN/INN)
KEGG drug D00532
Also called: Doriden (TN)

Properties
  Formula: C13H15NO2
  Exact mass: 217.1103
  Mol weight: 217.26

Efficacy
  Sedative-hypnotic

Pathways of the targets
  Neuroactive ligand-receptor interaction (hsa04080)
  GABAergic synapse (hsa04727)

Class
  Neuropsychiatric agent
  DG01567  GABA-A receptor agonist

Classification
  Anatomical Therapeutic Chemical (ATC) classification > N NERVOUS SYSTEM > N05 PSYCHOLEPTICS > N05C HYPNOTICS AND SEDATIVES > N05CE Piperidinedione derivatives > N05CE01 Glutethimide
  Drug groups > Neuropsychiatric agent > DG01567  GABA-A receptor agonist
  Target-based classification of drugs > Ion channels > Ligand-gated ion channels > GABA (ionotropic) > GABR
  Narcotics and psychotropics in Japan [br08308.html] > Psychotropics by Cabinet order Article 3 (78 substances)

Comment
  Piperidinedione derivative
  Same as: C07489
  ATC code: N05CE01

Cross-references
  CAS: 77-21-4
  PubChem: 7847598
  ChEBI: 5439
  LigandBox: D00532
  J-GLOBAL: J1.475C
